MNXR170177: ribostamycin 4-(gamma-L-glutamylamino)-(S)-2-hydroxybutanoate transferase

Reaction: holo-[BtrI ACP] + gamma-L-glutamyl-butirosin B = 4-(gamma-L-glutamylamino)-(2S)-2-hydroxybutanoyl-[BtrI ACP] + ribostamycin
Not balanced or not checked.
Compounds:
- holo-[BtrI ACP] (MNXM1090718; rheaG:13741)
- gamma-L-glutamyl-butirosin B (MNXM11634; chebi:65086), C26H51N6O15, charge 3, SMILES [NH3+]C[C@H]1O[C@H](O[C@H]2[C@H](O[C@@H]3O[C@H](CO)[C@@H](O)[C@H]3O)[C@@H](O)[C@H](NC(=O)[C@@H](O)CCNC(=O)CC[C@H]([NH3+])C(=O)[O-])C[C@@H]2[NH3+])[C@H]([NH3+])[C@@H](O)[C@@H]1O
- 4-(gamma-L-glutamylamino)-(2S)-2-hydroxybutanoyl-[BtrI ACP] (MNXM1090720; rheaG:13743)
- ribostamycin (MNXM89227; chebi:65028), C17H38N4O10, charge 4, SMILES [NH3+]C[C@H]1O[C@H](O[C@H]2[C@H](O[C@@H]3O[C@H](CO)[C@@H](O)[C@H]3O)[C@@H](O)[C@H]([NH3+])C[C@@H]2[NH3+])[C@H]([NH3+])[C@@H](O)[C@@H]1O
EC numbers: 2.3.2.19 (ribostamycin 4-(gamma-L-glutamylamino)-(S)-2-hydroxybutanoate transferase)

The same reaction in each source database:
- Rhea 53964: 4-(gamma-L-glutamylamino)-(2S)-2-hydroxybutanoyl-[BtrI ACP] + ribostamycin = gamma-L-glutamyl-butirosin B + holo-[BtrI ACP] + H(+)
